Ecamsule Drug Metabolism (PW132452)

Organism: Homo sapiens
Category: Metabolic

Summary:
Ecamsule is a drug that is not metabolized by the human body as determined by current research and biotransformer analysis. Ecamsule passes through the liver and is then excreted from the body mainly through the kidney.

Proteins:
Solute carrier organic anion transporter family member 1B1 (SLCO1B1, Q9Y6L6)

Compounds and other labels in the diagram:
Liver

References:
PMID 29126136